A compound

[Properties]
  Formula: C9H9N3OS
  Exact mass: 207.0466
  Mol weight: 207.2523

[Classification]
  Pesticides > Obsolete pesticides > Herbicides > Urea herbicides

Name of this compound: Benzthiazuron
KEGG compound C19058

[Cross-references]
  CAS: 1929-88-0
  PubChem: 124489730
  ChEBI: 82185
